Candidate Homo sapiens genes, from OCR of the figure and alias matching: SMAD2, SMAD3, SMAD4, CCN2

Caption: Ligand activation of TGFβ receptors leads to Smad2/Smad3 phosphorylation, leading to recruitment of Smad4 and translocation to the nucleus to activate transcription of fibrotic genes such as collagen, TGFβ, PDGF, CCN2 and periostin. TGFβ also activates non-canonical pathways via MAPKs such as ERK, JNK and p38.Binding of AngII to its type 1 receptor (AT1R) activates MAPKs and Smads, leading to synthesis and release of TGFβ and creating a positive feedback loop to amplify fibrotic TGFβ signaling. Aldosterone activation of mineralocorticoid receptor (MR) induces transcriptional activation of pro-fibrotic proteins. Inhibition of AT1R and MR attenuates receptor activation and inhibits pro-fibrotic signaling. Activation of AT2R by Compound 21 or Ang II, or of MasR by Ang-(1–7), inhibits TGFβ fibrotic signaling and counteracts the effects of the classical RAAS pathway. Pirfenidone may both inhibit AT1R and activate MasR.
Paper: Targeting the Renin-Angiotensin-Aldosterone System in Fibrosis. Mohammad AlQudah, et al. Matrix Biol. ;91-92:92-108. PMC7434656, F2
Pathway figure: Interactions of TGFB and RAAS signaling
